# Cd84
Organism: Mus musculus
Protein name: SLAM family member 5

Ligands in cell-cell communication lists:
- Cd84 (SLAM family member 5): listed by ConnectomeDB2025; inferred from the human pair; PMID 11564780